# NTNG2
Organism: Homo sapiens
Protein name: Netrin-G2

Ligands in cell-cell communication lists:
- LRRC4 (Leucine-rich repeat-containing protein 4): listed by Baccin 2019 (via LIANA), CellChatDB (via LIANA), CellChatDB v2, ConnectomeDB2025, NicheNet v1, NicheNet v2, OmniPath ligrecextra; NGL signalling; cell-cell contact; KEGG: hsa04514; inferred from the human pair; PMID 17973922, 21946559
- LRRC4C (Leucine-rich repeat-containing protein 4C): listed by NicheNet v1; most lists have ligand and receptor the other way round; predicted